Pathway: Shigellosis - Homo sapiens (human)
KEGG pathway hsa05131
Organism: Homo sapiens (human) (Eukaryotes > Animals > Mammals > Primates)
Class: Human Diseases > Infectious disease: bacterial

Shigellosis, or bacillary dysentery, is an intestinal infection caused by Shigella, a genus of enterobacteria. Shigella are potential food-borne pathogens that are capable of colonizing the intestinal epithelium by exploiting epithelial-cell functions and circumventing the host innate immune response. During basolateral entry into the host-cell cytoplasm, Shigella deliver a subset of effectors into the host cells through the type III secretion system. The effectors induce membrane ruffling through the stimulation of the Rac1-WAVE-Arp2/3 pathway, enabling bacterial entry into the epithelial cells. During multiplication within the cells, Shigella secrete another subset of effectors. VirG induces actin polymerization at one pole of the bacteria, allowing the bacteria to spread intracellularly and to infect adjacent cells. OspF, OspG and IpaH(9.8) downregulate the production of proinflammatory cytokines such as IL-8, helping bacteria circumvent the innate immune response.

[Interactions and regulation]
  The complex of VCL + TLN1/TLN2 activates ACTB/ACTG1.
  The complex of ITGA5 + ITGB1 activates SRC and PTK2.
  The complex of ITGA5 + ITGB1 binds ACTN4/ACTN1, ILK and TLN1/TLN2.
  TLN1/TLN2 binds VCL.
  ILK activates ACTB/ACTG1.
  ACTN4/ACTN1 activates ACTB/ACTG1.
  PTK2 binds TLN1/TLN2.
  PTK2 activates CTTN/HCLS1, the complex of BCAR1 + CRK/CRKL and PXN by phosphorylation.
  PTK2 indirectly activates RHOA.
  RHOA activates DIAPH1 and ROCK1/ROCK2.
  DIAPH1 indirectly activates ACTB/ACTG1.
  ROCK1/ROCK2 activates MYL12B group (MYL12B, MYL9, MYL12A, MYL11, MYL2, MYL5, MYL7, MYL10) by phosphorylation.
  MYL12B group indirectly activates ACTB/ACTG1.
  PXN activates the complex of BCAR1 + CRK/CRKL.
  PXN indirectly activates CDC42.
  The complex of BCAR1 + CRK/CRKL activates ELMO2/ELMO1.
  CTTN/HCLS1 activates CRK/CRKL and ARPC5 group (ARPC5, ARPC4, ARPC3, ARPC1B, ACTR3, ACTR2, ARPC2, ARPC1A, ACTR3B, ACTR3C, ARPC5L).
  ARPC5 group activates ACTB/ACTG1.
  SRC binds TLN1/TLN2.
  SRC activates CTTN/HCLS1, the complex of BCAR1 + CRK/CRKL and PXN by phosphorylation.
  SRC indirectly activates RHOA.
  The complex of DOCK1 + ELMO2/ELMO1 activates RAC1.
  RAC1 activates WASF2/WASF1.
  WASF2/WASF1 activates ARPC5 group.
  CDC42 binds WASL.
  WASL activates ARPC5 group.
  WASL binds VCL.
  VCL binds PFN3 group (PFN3, PFN4, PFN1, PFN2).
  1-Phosphatidyl-1D-myo-inositol 5-phosphate activates EGFR.
  EGFR activates PIK3CA group (PIK3CA, PIK3CB, PIK3CD, PIK3R1, PIK3R2, PIK3R3).
  PIK3CA group activates Phosphatidylinositol-3,4,5-trisphosphate.
  Phosphatidylinositol-3,4,5-trisphosphate activates CYTH4 group (CYTH4, CYTH3, CYTH2, CYTH1) and AKT3/AKT1/AKT2.
  CYTH4 group activates ARF6.
  ARF6 activates ARF1.
  ARF1 activates WASF2/WASF1.
  AKT3/AKT1/AKT2 activates MDM2 by phosphorylation.
  AKT3/AKT1/AKT2 indirectly activates RPS6KB1/RPS6KB2 by phosphorylation.
  AKT3/AKT1/AKT2 inhibits FOXO6 group (FOXO6, FOXO1, FOXO3, FOXO4) and GSK3A/GSK3B by phosphorylation.
  MDM2 inhibits TP53.
  TP53 induces expression of BCL2L1 and BCL2.
  ATM activates TP53.
  PLCD3 group (PLCD3, PLCB1, PLCE1, PLCB2, PLCB3, PLCB4, PLCD1, PLCG1, PLCG2, PLCD4, PLCZ1) activates D-myo-Inositol 1,4,5-trisphosphate.
  D-myo-Inositol 1,4,5-trisphosphate activates ITPR1/ITPR2/ITPR3.
  ITPR1/ITPR2/ITPR3 activates Calcium cation.
  Calcium cation activates CAST.
  CAST inhibits the complex of CAPNS1 + CAPN1/CAPN2.
  CAPN1/CAPN2 inhibits TP53 by phosphorylation.
  BNIP3 activates PPID.
  The complex of HK1 group (HK1, HK2, HK3, HKDC1) + VDAC1 indirectly inhibits BAX.
  BAX indirectly activates CYCS.
  IL1B activates IL1R1.
  IL1R1 indirectly activates TRAF6.
  TRAF6 activates the complex of TAB1/TAB2/TAB3 + MAP3K7.
  The complex of TAB1/TAB2/TAB3 + MAP3K7 activates CHUK/IKBKB by phosphorylation.
  Lipopolysaccharide activates CD14.
  CD14 activates TLR4.
  TLR4 indirectly activates TRAF6.
  CASP4 indirectly activates IL1B and IL18.
  TNF activates TNFRSF1A.
  TNFRSF1A activates the complex of TRAF2/TRAF5 + RIPK1 + TRADD.
  The complex of TRAF2/TRAF5 + RIPK1 + TRADD activates the complex of TAB1/TAB2/TAB3 + MAP3K7.
  TLR5 indirectly activates TRAF6.
  The complex of UBE2NL/UBE2N + UBE2V1/UBE2V2 activates TRAF2/TRAF5 by ubiquitination.
  TNIP1 inhibits IKBKG.
  The complex of CHUK/IKBKB + IKBKG phosphorylates NFKBIA/NFKBIB.
  NFKBIA/NFKBIB dissociates from the complex of NFKB1 + RELA.
  The complex of NFKB1 + RELA induces expression of TNF, CXCL8 and TIFA.
  The complex of SKP1/CUL1/RBX1 + FBXW11/BTRC + UBE2D4 group (UBE2D4, UBE2D1, UBE2D2, UBE2D3) activates NFKBIA/NFKBIB by ubiquitination.
  U2AF1L5/U2AF1L4/U2AF1 induces expression of CXCL8, CCL5, CSF2 and IL1B.
  Diacylglycerol activates PRKCD/PRKCE/PRKCQ.
  PRKCD/PRKCE/PRKCQ indirectly activates TRAF2.
  TRAF2 activates RIPK1.
  RIPK1 activates the complex of TAB1/TAB2/TAB3 + MAP3K7.
  The complex of RBCK1 + RNF31 + SHARPIN activates RIPK1 by ubiquitination.
  Diacylglycerol indirectly activates the complex of BCL10 + MALT1.
  The complex of BCL10 + MALT1 activates TRAF6.
  D-glycero-beta-D-manno-Heptose 1,7-bisphosphate indirectly activates TIFA.
  TIFA activates TRAF6.
  The complex of UBE2V1/UBE2V2 + UBE2NL/UBE2N activates TRAF6.
  The complex of NOD1 + ARHGEF2 activates RIPK2.
  RIPK2 activates CHUK/IKBKB by phosphorylation.
  RIPK2 indirectly activates MAPK8/MAPK9/MAPK10.
  RIPK2 indirectly induces expression of BCL2.
  BCL2 inhibits PPID.
  MAPK8/MAPK9/MAPK10 activates JUN by phosphorylation.
  CGAS activates STING1 via Cyclic GMP-AMP.
  ARF1 activates STING1.
  STING1 activates TBK1.
  TBK1 activates IRF3.
  IRF3 induces expression of IFNB1.
  MAPK1/MAPK3 activates RPS6KA5 by phosphorylation.
  RPS6KA5 activates H3C14 group (H3C14, H3-3A, H3-3B, H3C15, H3-5, H3C13, H3-4, H3C1, H3C4, H3C3, H3C6, H3C11, H3C8, H3C12, H3C10, H3C2, H3C7) and CBX3 by phosphorylation.
  H3C14 group induces expression of CXCL8.
  CBX3 induces expression of CXCL8.
  The complex of ATG16L1 + ATG5 + ATG12 activates MAP1LC3C group (MAP1LC3C, MAP1LC3B2, MAP1LC3B, MAP1LC3A).
  MYD88 indirectly activates TBK1.
  RRAGB group (RRAGB, RRAGA, RRAGD, RRAGC) activates MTOR/RPTOR/AKT1S1.
  1-Phosphatidyl-1D-myo-inositol 3-phosphate binds WIPI2/WIPI1.
  WIPI2/WIPI1 binds TECPR1.
  TECPR1 binds ATG5.
  MAP1LC3C group binds SQSTM1 and CALCOCO2.
  CALCOCO2 binds RPS27A group (RPS27A, UBA52, UBB, UBC) and SEPTIN9 group (SEPTIN9, SEPTIN12, SEPTIN6, SEPTIN8, SEPTIN2, SEPTIN11, SEPTIN3, SEPTIN7).
  SQSTM1 binds RPS27A group and SEPTIN9 group.
  C3 is linked to ATG16L1 (relation type not given).
  ATG16L1 is linked to MAP1LC3C group (relation type not given).
  FNBP1/FNBP1L indirectly inhibits SQSTM1 and CALCOCO2.
  NAIP activates NLRC4.
  NLRC4 activates the complex of PYCARD + CASP1.
  GLMN inhibits NLRP3 and NLRC4.
  NLRP3 activates the complex of PYCARD + CASP1.
  CASP1 activates IL1B and IL18.

[Genes]
  AKT3 (10000): AKT serine/threonine kinase 3 [K04456; EC 2.7.11.1]
  FOXO6 (100132074): forkhead box O6 [K17847]
  ARPC5 (10092): actin related protein 2/3 complex subunit 5 [K05754]
  ARPC4 (10093): actin related protein 2/3 complex subunit 4 [K05755]
  ARPC3 (10094): actin related protein 2/3 complex subunit 3 [K05756]
  ARPC1B (10095): actin related protein 2/3 complex subunit 1B [K05757]
  ACTR3 (10096): actin related protein 3 [K18584]
  ACTR2 (10097): actin related protein 2 [K17260]
  ARPC2 (10109): actin related protein 2/3 complex subunit 2 [K05758]
  WASF2 (10163): WASP family member 2 [K05748]
  CALCOCO2 (10241): calcium binding and coiled-coil domain 2 [K21348]
  UBE2V1P16 (102723952): UBE2V1 pseudogene 16 [K10704]
  U2AF1L5 (102724594): U2 small nuclear RNA auxiliary factor 1 like 5 [K12836]
  TNIP1 (10318): TNFAIP3 interacting protein 1 [K23829]
  RRAGB (10325): Ras related GTP binding B [K16185]
  MYL12B (103910): myosin light chain 12B [K12757]
  NOD1 (10392): nucleotide binding oligomerization domain containing 1 [K08727]
  MYL9 (10398): myosin light chain 9 [K12755]
  TAB1 (10454): TGF-beta activated kinase 1 (MAP3K7) binding protein 1 [K04403]
  ARPC1A (10552): actin related protein 2/3 complex subunit 1A [K05757]
  RBCK1 (10616): RANBP2-type and C3HC4-type zinc finger containing 1 [K10630; EC 2.3.2.31]
  MYL12A (10627): myosin light chain 12A [K12757]
  RRAGA (10670): Ras related GTP binding A [K16185]
  SEPTIN9 (10801): septin 9 [K16938]
  MALT1 (10892): MALT1 paracaspase [K07369; EC 3.4.22.-]
  P3R3URF-PIK3R3 (110117499): P3R3URF-PIK3R3 readthrough [K02649]
  GLMN (11146): glomulin, FKBP associated protein [K23345]
  PLCD3 (113026): phospholipase C delta 3 [K05857; EC 3.1.4.11]
  CBX3 (11335): chromobox 3 [K11586]
  NLRP3 (114548): NLR family pyrin domain containing 3 [K12800]
  CHUK (1147): component of inhibitor of nuclear factor kappa B kinase complex [K04467; EC 2.7.11.10]
  CGAS (115004): cyclic GMP-AMP synthase [K17834; EC 2.7.7.86]
  SEPTIN12 (124404): septin 12 [K16938]
  H3C14 (126961): H3 clustered histone 14 [K11253]
  CRK (1398): CRK proto-oncogene, adaptor protein [K04438]
  CRKL (1399): CRK like proto-oncogene, adaptor protein [K04438]
  MAPK14 (1432): mitogen-activated protein kinase 14 [K04441; EC 2.7.11.24]
  CSF2 (1437): colony stimulating factor 2 [K05427]
  DIAPH1 (1729): diaphanous related formin 1 [K05740]
  DOCK1 (1793): dedicator of cytokinesis 1 [K13708]
  EGFR (1956): epidermal growth factor receptor [K04361; EC 2.7.10.1]
  U2AF1L4 (199746): U2 small nuclear RNA auxiliary factor 1 like 4 [K12836]
  CTTN (2017): cortactin [K06106]
  AKT1 (207): AKT serine/threonine kinase 1 [K04456; EC 2.7.11.1]
  AKT2 (208): AKT serine/threonine kinase 2 [K04456; EC 2.7.11.1]
  ATG14 (22863): autophagy related 14 [K17889]
  FNBP1 (23048): formin binding protein 1 [K20121]
  FOXO1 (2308): forkhead box O1 [K07201]
  FOXO3 (2309): forkhead box O3 [K09408]
  TAB2 (23118): TGF-beta activated kinase 1 (MAP3K7) binding protein 2 [K04404]
  SEPTIN6 (23157): septin 6 [K16939]
  SEPTIN8 (23176): septin 8 [K16939]
  PLCB1 (23236): phospholipase C beta 1 [K05858; EC 3.1.4.11]
  FBXW11 (23291): F-box and WD repeat domain containing 11 [K03362]
  MTOR (2475): mechanistic target of rapamycin kinase [K07203; EC 2.7.11.1]
  TAB3 (257397): TGF-beta activated kinase 1 (MAP3K7) binding protein 3 [K12793]
  TECPR1 (25851): tectonin beta-propeller repeat containing 1 [K17988]
  WIPI2 (26100): WD repeat domain, phosphoinositide interacting 2 [K17908]
  CYTH4 (27128): cytohesin 4 [K18441]
  PYCARD (29108): PYD and CARD domain containing [K12799]
  TBK1 (29110): TANK binding kinase 1 [K05410; EC 2.7.11.10]
  GSK3A (2931): glycogen synthase kinase 3 alpha [K08822; EC 2.7.11.26]
  GSK3B (2932): glycogen synthase kinase 3 beta [K03083; EC 2.7.11.26]
  MYL11 (29895): myosin light chain 11 [K12758]
  H3-3A (3020): H3.3 histone A [K11253]
  H3-3B (3021): H3.3 histone B [K11253]
  HCLS1 (3059): hematopoietic cell-specific Lyn substrate 1 [K06106]
  PIK3R4 (30849): phosphoinositide-3-kinase regulatory subunit 4 [K08333; EC 2.7.11.1]
  HK1 (3098): hexokinase 1 [K00844; EC 2.7.1.1]
  HK2 (3099): hexokinase 2 [K00844; EC 2.7.1.1]
  HK3 (3101): hexokinase 3 [K00844; EC 2.7.1.1]
  H3C15 (333932): H3 clustered histone 15 [K11253]
  STING1 (340061): stimulator of interferon response cGAMP interactor 1 [K12654]
  H3Y2 (340096): H3.Y histone 2 [K11253]
  PFN3 (345456): profilin 3 [K05759]
  IFNB1 (3456): interferon beta 1 [K05415]
  IKBKB (3551): inhibitor of nuclear factor kappa B kinase subunit beta [K07209; EC 2.7.11.10]
  IL1B (3553): interleukin 1 beta [K04519]
  IL1R1 (3554): interleukin 1 receptor type 1 [K04386]
  CXCL8 (3576): C-X-C motif chemokine ligand 8 [K10030]
  IL18 (3606): interleukin 18 [K05482]
  ILK (3611): integrin linked kinase [K06272; EC 2.7.11.1]
  IRF3 (3661): interferon regulatory factor 3 [K05411]
  ITGA5 (3678): integrin subunit alpha 5 [K06484]
  ITGB1 (3688): integrin subunit beta 1 [K05719]
  ITPR1 (3708): inositol 1,4,5-trisphosphate receptor type 1 [K04958]
  ITPR2 (3709): inositol 1,4,5-trisphosphate receptor type 2 [K04959]
  ITPR3 (3710): inositol 1,4,5-trisphosphate receptor type 3 [K04960]
  JUN (3725): Jun proto-oncogene, AP-1 transcription factor subunit [K04448]
  ARF1 (375): ARF GTPase 1 [K07937]
  PFN4 (375189): profilin family member 4 [K05759]
  ARF6 (382): ARF GTPase 6 [K07941]
  RHOA (387): ras homolog family member A [K04513]
  UBE2NL (389898): ubiquitin conjugating enzyme E2 N like (gene/pseudogene) [K10580; EC 2.3.2.23]
  H3Y1 (391769): H3.Y histone 1 [K11253]
  MAP1LC3BP1 (392288): microtubule associated protein 1 light chain 3 beta pseudogene 1 [K10435]
  MDM2 (4193): MDM2 proto-oncogene [K06643; EC 2.3.2.27]
  FOXO4 (4303): forkhead box O4 [K12358]
  H3-5 (440093): H3.5 histone [K11253]
  H3-7 (440686): H3.7 histone (putative) [K11253]
  MAP1LC3C (440738): microtubule associated protein 1 light chain 3 gamma [K10435]
  BECN2 (441925): beclin 2 [K08334]
  MYD88 (4615): MYD88 innate immune signal transduction adaptor [K04729]
  MYL2 (4633): myosin light chain 2 [K10351]
  MYL5 (4636): myosin light chain 5 [K12753]
  NAIP (4671): NLR family apoptosis inhibitory protein [K12807]
  ATM (472): ATM serine/threonine kinase [K04728; EC 2.7.11.1]
  SEPTIN2 (4735): septin 2 [K16942]
  NFKB1 (4790): nuclear factor kappa B subunit 1 [K02580]
  NFKBIA (4792): NFKB inhibitor alpha [K04734]
  NFKBIB (4793): NFKB inhibitor beta [K02581]
  PLCE1 (51196): phospholipase C epsilon 1 [K05860; EC 3.1.4.11]
  UBE2D4 (51619): ubiquitin conjugating enzyme E2 D4 [K06689; EC 2.3.2.23]
  PFN1 (5216): profilin 1 [K05759]
  PFN2 (5217): profilin 2 [K05759]
  PIK3C3 (5289): phosphatidylinositol 3-kinase catalytic subunit type 3 [K00914; EC 2.7.1.137]
  PIK3CA (5290): phosphatidylinositol-4,5-bisphosphate 3-kinase catalytic subunit alpha [K00922; EC 2.7.1.153]
  PIK3CB (5291): phosphatidylinositol-4,5-bisphosphate 3-kinase catalytic subunit beta [K00922; EC 2.7.1.153]
  PIK3CD (5293): phosphatidylinositol-4,5-bisphosphate 3-kinase catalytic subunit delta [K00922; EC 2.7.1.153]
  PIK3R1 (5295): phosphoinositide-3-kinase regulatory subunit 1 [K02649]
  PIK3R2 (5296): phosphoinositide-3-kinase regulatory subunit 2 [K02649]
  PLCB2 (5330): phospholipase C beta 2 [K05858; EC 3.1.4.11]
  PLCB3 (5331): phospholipase C beta 3 [K05858; EC 3.1.4.11]
  PLCB4 (5332): phospholipase C beta 4 [K05858; EC 3.1.4.11]
  PLCD1 (5333): phospholipase C delta 1 [K05857; EC 3.1.4.11]
  PLCG1 (5335): phospholipase C gamma 1 [K01116; EC 3.1.4.11]
  PLCG2 (5336): phospholipase C gamma 2 [K05859; EC 3.1.4.11]
  CYCS (54205): cytochrome c, somatic [K08738]
  PPID (5481): peptidylprolyl isomerase D [K05864; EC 5.2.1.8]
  FNBP1L (54874): formin binding protein 1 like [K20121]
  ATG16L1 (55054): autophagy related 16 like 1 [K17890]
  WIPI1 (55062): WD repeat domain, phosphoinositide interacting 1 [K17908]
  RNF31 (55072): ring finger protein 31 [K11974; EC 2.3.2.31]
  SEPTIN11 (55752): septin 11 [K16939]
  PRKCD (5580): protein kinase C delta [K06068; EC 2.7.11.13]
  PRKCE (5581): protein kinase C epsilon [K06068, K18050; EC 2.7.11.13, 2.7.11.13]
  PRKCQ (5588): protein kinase C theta [K06068, K18052; EC 2.7.11.13, 2.7.11.13]
  MAPK1 (5594): mitogen-activated protein kinase 1 [K04371; EC 2.7.11.24]
  MAPK3 (5595): mitogen-activated protein kinase 3 [K04371; EC 2.7.11.24]
  SEPTIN3 (55964): septin 3 [K16938]
  MAPK8 (5599): mitogen-activated protein kinase 8 [K04440; EC 2.7.11.24]
  MAPK11 (5600): mitogen-activated protein kinase 11 [K04441; EC 2.7.11.24]
  MAPK9 (5601): mitogen-activated protein kinase 9 [K04440; EC 2.7.11.24]
  MAPK10 (5602): mitogen-activated protein kinase 10 [K04440; EC 2.7.11.24]
  MAPK13 (5603): mitogen-activated protein kinase 13 [K04441; EC 2.7.11.24]
  ACTR3B (57180): actin related protein 3B [K18584]
  PTK2 (5747): protein tyrosine kinase 2 [K05725; EC 2.7.10.2]
  RPTOR (57521): regulatory associated protein of MTOR complex 1 [K07204]
  BAX (581): BCL2 associated X, apoptosis regulator [K02159]
  PXN (5829): paxillin [K05760]
  NLRC4 (58484): NLR family CARD domain containing 4 [K12805]
  MYL7 (58498): myosin light chain 7 [K12754]
  RRAGD (58528): Ras related GTP binding D [K16186]
  RAC1 (5879): Rac family small GTPase 1 [K04392]
  BCL2 (596): BCL2 apoptosis regulator [K02161]
  RELA (5970): RELA proto-oncogene, NF-kB subunit [K04735]
  BCL2L1 (598): BCL2 like 1 [K04570]
  ACTB (60): actin beta [K05692]
  ROCK1 (6093): Rho associated coiled-coil containing protein kinase 1 [K04514; EC 2.7.11.39]
  RPS6KB1 (6198): ribosomal protein S6 kinase B1 [K04688; EC 2.7.11.1]
  RPS6KB2 (6199): ribosomal protein S6 kinase B2 [K04688; EC 2.7.11.1]
  RPS27A (6233): ribosomal protein S27a [K02977]
  MAPK12 (6300): mitogen-activated protein kinase 12 [K04441; EC 2.7.11.24]
  CCL5 (6352): C-C motif chemokine ligand 5 [K12499]
  ELMO2 (63916): engulfment and cell motility 2 [K18985]
  RRAGC (64121): Ras related GTP binding C [K16186]
  MAP1LC3B2 (643246): microtubule associated protein 1 light chain 3 beta 2 [K10435]
  SKP1 (6500): S-phase kinase associated protein 1 [K03094]
  H3C13 (653604): H3 clustered histone 13 [K11253]
  ACTR3C (653857): actin related protein 3C [K18584]
  BNIP3 (664): BCL2 interacting protein 3 [K15464]
  SRC (6714): SRC proto-oncogene, non-receptor tyrosine kinase [K05704; EC 2.7.10.2]
  MAP3K7 (6885): mitogen-activated protein kinase kinase kinase 7 [K04427; EC 2.7.11.25]
  TLN1 (7094): talin 1 [K06271]
  TLR4 (7099): toll like receptor 4 [K10160]
  ACTG1 (71): actin gamma 1 [K05692]
  TLR5 (7100): toll like receptor 5 [K10168]
  TNF (7124): tumor necrosis factor [K03156]
  TNFRSF1A (7132): TNF receptor superfamily member 1A [K03158]
  TP53 (7157): tumor protein p53 [K04451]
  C3 (718): complement C3 [K03990]
  TRAF2 (7186): TNF receptor associated factor 2 [K03173; EC 2.3.2.27]
  TRAF5 (7188): TNF receptor associated factor 5 [K09849]
  TRAF6 (7189): TNF receptor associated factor 6 [K03175; EC 2.3.2.27]
  U2AF1 (7307): U2 small nuclear RNA auxiliary factor 1 [K12836]
  UBA52 (7311): ubiquitin A-52 residue ribosomal protein fusion product 1 [K02927]
  UBB (7314): ubiquitin B [K08770]
  UBC (7316): ubiquitin C [K08770]
  UBE2D1 (7321): ubiquitin conjugating enzyme E2 D1 [K06689; EC 2.3.2.23]
  UBE2D2 (7322): ubiquitin conjugating enzyme E2 D2 [K06689; EC 2.3.2.23]
  UBE2D3 (7323): ubiquitin conjugating enzyme E2 D3 [K06689; EC 2.3.2.23]
  UBE2N (7334): ubiquitin conjugating enzyme E2 N [K10580; EC 2.3.2.23]
  UBE2V1 (7335): ubiquitin conjugating enzyme E2 V1 [K10704]
  UBE2V2 (7336): ubiquitin conjugating enzyme E2 V2 [K10704]
  VCL (7414): vinculin [K05700]
  VDAC1 (7416): voltage dependent anion channel 1 [K05862]
  HKDC1 (80201): hexokinase domain containing 1 [K00844; EC 2.7.1.1]
  ACTN4 (81): actinin alpha 4 [K05699]
  MAP1LC3B (81631): microtubule associated protein 1 light chain 3 beta [K10435]
  SHARPIN (81858): SHANK associated RH domain interactor [K20894]
  ARPC5L (81873): actin related protein 2/3 complex subunit 5 like [K05754]
  CAPN1 (823): calpain 1 [K01367; EC 3.4.22.52]
  CAPN2 (824): calpain 2 [K03853; EC 3.4.22.53]
  CAPNS1 (826): calpain small subunit 1 [K08583]
  H3-4 (8290): H3.4 histone, cluster member [K11253]
  CAST (831): calpastatin [K04281]
  CASP1 (834): caspase 1 [K01370; EC 3.4.22.36]
  H3C1 (8350): H3 clustered histone 1 [K11253]
  H3C4 (8351): H3 clustered histone 4 [K11253]
  H3C3 (8352): H3 clustered histone 3 [K11253]
  H3C6 (8353): H3 clustered histone 6 [K11253]
  H3C11 (8354): H3 clustered histone 11 [K11253]
  H3C8 (8355): H3 clustered histone 8 [K11253]
  H3C12 (8356): H3 clustered histone 12 [K11253]
  H3C10 (8357): H3 clustered histone 10 [K11253]
  H3C2 (8358): H3 clustered histone 2 [K11253]
  TLN2 (83660): talin 2 [K06271]
  CASP4 (837): caspase 4 [K04394; EC 3.4.22.57, 3.4.22.64]
  AKT1S1 (84335): AKT1 substrate 1 [K16184]
  CUL1 (8454): cullin 1 [K03347]
  MAP1LC3A (84557): microtubule associated protein 1 light chain 3 alpha [K10435]
  PLCD4 (84812): phospholipase C delta 4 [K05857; EC 3.1.4.11]
  PIK3R3 (8503): phosphoinositide-3-kinase regulatory subunit 3 [K02649]
  IKBKG (8517): inhibitor of nuclear factor kappa B kinase regulatory subunit gamma [K07210]
  BECN1 (8678): beclin 1 [K08334]
  ACTN1 (87): actinin alpha 1 [K05699]
  TRADD (8717): TNFRSF1A associated via death domain [K03171]
  RIPK1 (8737): receptor interacting serine/threonine kinase 1 [K02861; EC 2.7.11.1]
  RIPK2 (8767): receptor interacting serine/threonine kinase 2 [K08846; EC 2.7.11.1]
  SQSTM1 (8878): sequestosome 1 [K14381]
  BCL10 (8915): BCL10 immune signaling adaptor [K07368]
  WASF1 (8936): WASP family member 1 [K05753]
  BTRC (8945): beta-transducin repeat containing E3 ubiquitin protein ligase [K03362]
  H3C7 (8968): H3 clustered histone 7 [K11253]
  WASL (8976): WASP like actin nucleation promoting factor [K23612]
  PLCZ1 (89869): phospholipase C zeta 1 [K05861; EC 3.1.4.11]
  ATG12 (9140): autophagy related 12 [K08336]
  ARHGEF2 (9181): Rho/Rac guanine nucleotide exchange factor 2 [K12791]
  RPS6KA5 (9252): ribosomal protein S6 kinase A5 [K04445; EC 2.7.11.1]
  TIFA (92610): TRAF interacting protein with forkhead associated domain [K23826]
  CYTH3 (9265): cytohesin 3 [K18441]
  CYTH2 (9266): cytohesin 2 [K18441]
  CYTH1 (9267): cytohesin 1 [K18441]
  CD14 (929): CD14 molecule [K04391]
  MYL10 (93408): myosin light chain 10 [K12756]
  ATG5 (9474): autophagy related 5 [K08339]
  ROCK2 (9475): Rho associated coiled-coil containing protein kinase 2 [K04514, K17388; EC 2.7.11.39, 2.7.11.39]
  BCAR1 (9564): BCAR1 scaffold protein, Cas family member [K05726]
  CD44 (960): CD44 molecule (IN blood group) [K06256]
  ELMO1 (9844): engulfment and cell motility 1 [K12366]
  SEPTIN7 (989): septin 7 [K16944]
  RBX1 (9978): ring-box 1 [K03868; EC 2.3.2.32]
  CDC42 (998): cell division cycle 42 [K04393]

[Compounds on the reference map, across all species]
Calcium cation; L-Leucine; Diacylglycerol; Potassium cation; Lipopolysaccharide; L-Isoleucine; D-myo-Inositol 1,4,5-trisphosphate; 1-Phosphatidyl-1D-myo-inositol 3-phosphate; 1-Phosphatidyl-D-myo-inositol 4,5-bisphosphate; alpha-D-Galactosyl-(1->4)-beta-D-galactosyl-(1->4)-beta-D-glucosyl-(1<->1)-ceramide; Phosphatidylinositol-3,4,5-trisphosphate; D-glycero-beta-D-manno-Heptose 1,7-bisphosphate; 1-Phosphatidyl-1D-myo-inositol 5-phosphate; Cyclic GMP-AMP

[Network elements]
  Escherichia/Shigella NleE/OspZ to TNF-NFKB signaling pathway (N00927): NleE -| (TAB2/3)
  Shigella IpaH9.8 to NOD-NFKB signaling pathway (N00941): (IpaH9.8+TNIP1) -| IKBKG
  Shigella OspG to TNF-NFKB signaling pathway (N00942): OspG -| (UBE2D2+(RBX1+CUL1+SKP1)+FBXW1/11) -> NFKBIA
  Shigella IpaH4.5 to TNF-NFKB signaling pathway (N00943): IpaH4.5 -| RELA
  Shigella OspI to TNF-NFKB signaling pathway (N00944): OspI -| UBC13 -> TRAF2
  Shigella IpaH1.4/2.5 to TNF-NFKB signaling pathway (N00945): IpaH1.4/2.5 -| RFN31 -> RIPK1 -> (TAB1/2/3+TAK1) -> IKK -> NFKBIA -> NFKB
  Shigella IpaJ to cGAS-STING signaling pathway (N00946): IpaJ -| ARF1 -> TMEM173
  Shigella Ipa4.5 to cGAS-STING signaling pathway (N00947): Ipa4.5 -| TBK1
  Shigella IpaH7.8 to NLRP3 Inflammasome signaling pathway (N00948): IpaH7.8 -| GLMN -| (NLRP3+PYCARD) -> CASP1 -> IL1B
  Shigella IpaB to NLRC4 Inflammasome signaling pathway (N00949): IpaB -> K+ -> (NLRC4+PYCARD) -> CASP1 -> IL1B
  Shigella FimA to crosstalk between extrinsic and intrinsic apoptotic pathways (N00950): FimA -> VDAC1 == HK -| BAX
  Shigella IpgB1 to ITGA/B-RHOG-RAC signaling pathway (N00952): IpgB1 -> (DOCK1+ELMO) -> RAC1
  Shigella IpgD to ARNO-ARF-ACTB_G signaling pathway (N01067): IpgD -> PI(5)P -> PI3K -> PIP3 -> ARNO -> ARF6 -> ARF1 -> (WASF+ABI1+HSPC300+CYFIP+NCKAP1) -> ARP2/3 -> (ACTB,ACTG1)
  Shigella IpgB1 to ITGA/B-FAK-RAC signaling pathway (N01069): IpgB1 -> RAC1
  Shigella IpgB1 to ITGA/B-FAK-CDC42 signaling pathway (N01071): IpgB1 -> CDC42
  Shigella IpgB2 to ITGA/B-RhoGEF-RhoA signaling pathway (N01073): IpgB2 -> RHOA
  Shigella IpaA to ITGA/B-RhoGEF-RhoA signaling pathway (N01074): IpaA -> RHOA -> ROCK1/2 -> MLC
  Shigella IcsB to ITGA/B-RhoGEF-RhoA signaling pathway (N01075): IcsB -| RHOA
  Shigella IcsB to ITGA/B-FAK-CDC42 signaling pathway (N01076): IcsB -| CDC42
  Shigella IcsB to ITGA/B-FAK-RAC signaling pathway (N01077): IcsB -| RAC1
  Shigella IpaC to Actin signaling pathway (N01079): IpaC -> SRC -> CTTN -> ARP2/3 -> (ACTB,ACTG1)
  Shigella IpaB/C/D to ITGA/B-TALIN/VINCULIN signaling pathway (N01081): (IpaB+IpaC,IpaD) -> (ITGA5+ITGB1) -> (PTK2+PXN) -> (TLN+VCN) -> (ACTB,ACTG1)
  Shigella IpaA to ITGA/B-TALIN/VINCULIN signaling pathway (N01082): IpaA -> (ACTN1/4+VCN)
  Shigella OspE to ITGA/B-TALIN/VINCULIN signaling pathway (N01083): OspE -| (PTK2+PXN+ILK)
  Shigella OspF to TLR2/4-MAPK signaling pathway (N01283): OspF -| (ERK,p38)
  Shigella IcsP to Autophagy-vesicle elongation (N01284): IcsP -| C3 == ATG16L

[Diseases]
  Shigellosis; Bacillary dysentery (H00299)

[Related pathways]
  MAPK signaling pathway; NF-kappa B signaling pathway; Autophagy - animal; Apoptosis; Focal adhesion; NOD-like receptor signaling pathway; Cytosolic DNA-sensing pathway; Regulation of actin cytoskeleton

[References]
  Schnupf P and Sansonetti PJ. Shigella Pathogenesis: New Insights through Advanced Methodologies. Microbiol Spectr 7:BAI-0023-2019 (2019) doi:10.1128/microbiolspec.BAI-0023-2019
  Mattock E and Blocker AJ. How Do the Virulence Factors of Shigella Work Together to Cause Disease? Front Cell Infect Microbiol 7:64 (2017) doi:10.3389/fcimb.2017.00064
  Ashida H et al. Shigella manipulates host immune responses by delivering effector proteins with specific roles. Front Immunol 6:219 (2015) doi:10.3389/fimmu.2015.00219
  Sasakawa C. A new paradigm of bacteria-gut interplay brought through the study of Shigella. Proc Jpn Acad Ser B Phys Biol Sci 86:229-43 (2010) doi:10.2183/pjab.86.229
  Ashida H et al. Manipulation of the host cell death pathway by Shigella. Cell Microbiol 16:1757-66 (2014) doi:10.1111/cmi.12367
  Siqueira MDS et al. Autophagy and Its Interaction With Intracellular Bacterial Pathogens. Front Immunol 9:935 (2018) doi:10.3389/fimmu.2018.00935
  Pinaud L et al. Host Cell Targeting by Enteropathogenic Bacteria T3SS Effectors. Trends Microbiol 26:266-283 (2018) doi:10.1016/j.tim.2018.01.010
